WB:WBGene00006803
GO-CAM causal activity model. Organism: Caenorhabditis elegans.
Gene products: unc-70

Other statements:
- unc-70 (located in striated muscle dense body (part of body wall muscle cell)) [direct assay: PMID 10811831]